Transport, fatty acids in Phaeodactylum tricornutum CCAP 1055/1
Subsystem of iLB1027_lipid, a genome-scale metabolic model of Phaeodactylum tricornutum CCAP 1055/1. It holds 32 reactions and 1 gene.

1. (6Z,9Z,12Z)-hexadecatrienoyl-l-carnitine:carnitine antiport (Cytosol to mitochondira) (CARN1636Z9Z12Zt_m)
   L-Carnitine [mitochondria] + (6Z,9Z,12Z)-hexadecatrienoyl-l-carnitine [cytosol] -> L-Carnitine [cytosol] + (6Z,9Z,12Z)-hexadecatrienoyl-l-carnitine [mitochondria]

2. Carnitine acetylcarnitine carrier  peroxisomal (CRNCARtp)
   O Acetylcarnitine [peroxisome/glyoxysome] + L-Carnitine [cytosol] -> O Acetylcarnitine [cytosol] + L-Carnitine [peroxisome/glyoxysome]

3. Carnithine acetylcarnithine carrier  mitochondrial (CRNCARtm)
   O Acetylcarnitine [cytosol] + L-Carnitine [mitochondria] -> O Acetylcarnitine [mitochondria] + L-Carnitine [cytosol]

4. Octanoyl-l-carnitine:carnitine antiport (Peroxisome to cytosol) (OCTCARN_tc)
   L-Carnitine [cytosol] + L-octanoylcarnitine [peroxisome/glyoxysome] -> L-Carnitine [peroxisome/glyoxysome] + L-octanoylcarnitine [cytosol]

5. Octanoyl-l-carnitine:carnitine antiport (Cytosol to mitochondira) (CARN80t_m)
   L-Carnitine [mitochondria] + L-octanoylcarnitine [cytosol] -> L-Carnitine [cytosol] + L-octanoylcarnitine [mitochondria]

6. 5Z-octenoyl-l-carnitine:carnitine antiport (Peroxisome to cytosol) (OCT5ZCARN_tc)
   L-Carnitine [cytosol] + (5Z)-octenoyl-l-carnitine [peroxisome/glyoxysome] -> L-Carnitine [peroxisome/glyoxysome] + (5Z)-octenoyl-l-carnitine [cytosol]

7. 5Z-octenoyl-l-carnitine:carnitine antiport (Cytosol to mitochondira) (CARN815t_m)
   L-Carnitine [mitochondria] + (5Z)-octenoyl-l-carnitine [cytosol] -> L-Carnitine [cytosol] + (5Z)-octenoyl-l-carnitine [mitochondria]

8. (6Z,9Z,12Z,15Z)-hexadecatetrenoyl-l-carnitine:carnitine antiport (Cytosol to mitochondira) (CARN1646Z9Z12Z15Zt_m)
   L-Carnitine [mitochondria] + (6Z,9Z,12Z,15Z)-hexadecatetrenoyl-l-carnitine [cytosol] -> L-Carnitine [cytosol] + (6Z,9Z,12Z,15Z)-hexadecatetrenoyl-l-carnitine [mitochondria]

9. Fatty acid transport (16:0) (FA160h)
   Hexadecanoate (n-C16:0) [chloroplast] -> Hexadecanoate (n-C16:0) [cytosol]

10. Fatty acid transport (18:1(11Z)) (FA18111Zh)
   Octadecenoate (n-C18:1) [chloroplast] -> Octadecenoate (n-C18:1) [cytosol]

11. Fatty acid transport (16:1(9Z)) (FA1619Zh)
   Hexadecenoate (n-C16:1) [chloroplast] -> Hexadecenoate (n-C16:1) [cytosol]

12. Fatty acid transport (18:0) (FA180h)
   Octadecanoate (n-C18:0) [chloroplast] -> Octadecanoate (n-C18:0) [cytosol]

13. Fatty acid transport,C14:0 (Plastid to cytosol) (FAC140t_c)
   Tetradecanoate (n-C14:0) [chloroplast] -> Tetradecanoate (n-C14:0) [cytosol]

14. Fatty acid transport,C20:5(5Z,8Z,11Z,14Z,17Z) (Plastid to cytosol) (FAC2055Z8Z11Z14Z17Zt_c)
   Timnodonic acid C20:5, n-3 [chloroplast] -> Timnodonic acid C20:5, n-3 [cytosol]

15. Fatty acid transport (20:5(5Z,8Z,11Z,14Z,17Z)) (Cytosol to peroxisome; ATP dependent) (FAC205_tx)
   ATP [cytosol] + H2O [cytosol] + Timnodonic acid C20:5, n-3 [cytosol] -> ADP [cytosol] + H+ [cytosol] + Phosphate [cytosol] + Timnodonic acid C20:5, n-3 [peroxisome/glyoxysome]
   Genes: PHATRDRAFT_22803

16. Fatty acid transport,C16:3(6Z,9Z,12Z) (Plastid to cytosol) (FAC1636Z9Z12Zt_c)
   (6Z,9Z,12Z)-hexadecatrienoate (C16:3) [chloroplast] -> (6Z,9Z,12Z)-hexadecatrienoate (C16:3) [cytosol]

17. Fatty acid transport,C16:4(6Z,9Z,12Z,15Z) (Plastid to cytosol) (FAC1646Z9Z12Z15Zt_c)
   (6Z,9Z,12Z,15Z)-hexadecatetraenoate (C16:4) [chloroplast] -> (6Z,9Z,12Z,15Z)-hexadecatetraenoate (C16:4) [cytosol]

18. (9Z,12Z)-hexadecadienoyl-l-carnitine:carnitine antiport (Cytosol to mitochondira) (CARN1629Z12Zt_m)
   L-Carnitine [mitochondria] + (9Z,12Z)-hexadecadienoyl-l-carnitine [cytosol] -> L-Carnitine [cytosol] + (9Z,12Z)-hexadecadienoyl-l-carnitine [mitochondria]

19. (9Z)-octadecenoyl-l-carnitine:carnitine antiport (Cytosol to mitochondira) (CARN1819Zt_m)
   L-Carnitine [mitochondria] + Octadecenoyl carnitine [cytosol] -> L-Carnitine [cytosol] + Octadecenoyl carnitine [mitochondria]

20. Hexadecanoyl-l-carnitine:carnitine antiport (Cytosol to mitochondira) (CARN160t_m)
   L-Carnitine [mitochondria] + L-Palmitoylcarnitine [cytosol] -> L-Carnitine [cytosol] + L-Palmitoylcarnitine [mitochondria]

21. Octadecanoyl-l-carnitine:carnitine antiport (Cytosol to mitochondira) (CARN180t_m)
   L-Carnitine [mitochondria] + Stearoylcarnitine [cytosol] -> L-Carnitine [cytosol] + Stearoylcarnitine [mitochondria]

22. (9Z,12Z)-octadecadienoyl-l-carnitine:carnitine antiport (Cytosol to mitochondira) (CARN1829Z12Zt_m)
   L-Carnitine [mitochondria] + Linoleyl carnitine [cytosol] -> L-Carnitine [cytosol] + Linoleyl carnitine [mitochondria]

23. (6Z,9Z,12Z)-octadecatrienoyl-l-carnitine:carnitine antiport (Cytosol to mitochondira) (CARN1836Z9Z12Zt_m)
   L-Carnitine [mitochondria] + Gamma-linolenyl carnitine [cytosol] -> L-Carnitine [cytosol] + Gamma-linolenyl carnitine [mitochondria]

24. (9Z,12Z,15Z)-octadecatrienoyl-l-carnitine:carnitine antiport (Cytosol to mitochondira) (CARN1839Z12Z15Zt_m)
   L-Carnitine [mitochondria] + Alpha-linolenyl carnitine [cytosol] -> L-Carnitine [cytosol] + Alpha-linolenyl carnitine [mitochondria]

25. Tetradecanoyl-l-carnitine:carnitine antiport (Cytosol to mitochondira) (CARN140t_m)
   L-Carnitine [mitochondria] + Tetradecanoyl carnitine [cytosol] -> L-Carnitine [cytosol] + Tetradecanoyl carnitine [mitochondria]

26. (9Z)-hexadecenoyl-l-carnitine:carnitine antiport (Cytosol to mitochondira) (CARN1619Zt_m)
   L-Carnitine [mitochondria] + Hexadecenoyl carnitine [cytosol] -> L-Carnitine [cytosol] + Hexadecenoyl carnitine [mitochondria]

27. Fatty acid transport (20:0) (Cytosol to peroxisome; ATP dependent) (FAC200_tx)
   Arachidic acid [cytosol] + ATP [cytosol] + H2O [cytosol] -> ADP [cytosol] + Arachidic acid [peroxisome/glyoxysome] + H+ [cytosol] + Phosphate [cytosol]
   Genes: PHATRDRAFT_22803

28. ATP-binding Cassette (ABC) TCDB:3.A.1.203.3 (r2497)
   Arachidonic acid [cytosol] + ATP [cytosol] + H2O [cytosol] -> ADP [cytosol] + Arachidonic acid [peroxisome/glyoxysome] + H+ [cytosol] + Phosphate [cytosol]
   Genes: PHATRDRAFT_22803

29. Fatty acid transport (22:0) (Cytosol to peroxisome; ATP dependent) (FAC220_tx)
   ATP [cytosol] + Docosanoate (C22:0) [cytosol] + H2O [cytosol] -> ADP [cytosol] + Docosanoate (C22:0) [peroxisome/glyoxysome] + H+ [cytosol] + Phosphate [cytosol]
   Genes: PHATRDRAFT_22803

30. Fatty acid transport (22:6(4Z,7Z,10Z,13Z,16Z,19Z)) (Cytosol to peroxisome; ATP dependent) (FAC226_tx)
   ATP [cytosol] + Cervonic acid, C22:6 n-3 [cytosol] + H2O [cytosol] -> ADP [cytosol] + Cervonic acid, C22:6 n-3 [peroxisome/glyoxysome] + H+ [cytosol] + Phosphate [cytosol]
   Genes: PHATRDRAFT_22803

31. Fatty acid transport (24:0) (Cytosol to peroxisome; ATP dependent) (FAC240_tx)
   ATP [cytosol] + H2O [cytosol] + Lignoceric acid [cytosol] -> ADP [cytosol] + H+ [cytosol] + Lignoceric acid [peroxisome/glyoxysome] + Phosphate [cytosol]
   Genes: PHATRDRAFT_22803

32. Fatty acid transport,C16:2(9Z,12Z) (Plastid to cytosol) (FAC1629Z12Zt_c)
   (9Z,12Z)-hexadecadienoate [chloroplast] <-> (9Z,12Z)-hexadecadienoate [cytosol]